A compound

Properties
  Formula: C12H6Cl4N2S
  Exact mass: 349.9006
  Mol weight: 352.0664

Classification
  Pesticides > Obsolete pesticides > Insecticides > Acaricides

The compound described above: Chlorfensulphide
KEGG compound C19025
Also called: Azosulfide

Cross-references
  CAS: 2274-74-0
  PubChem: 124489697
  ChEBI: 82156
